Pathway: pyruvate fermentation to lactate
Organism: Streptococcus agalactiae serotype Ia (strain ATCC 27591 / A909 / CDC SS700)

Class: Fermentation

Sub-pathway: (S)-lactate from pyruvate
Step 1 of 1: L-lactate dehydrogenase, gene ldh (SAK_1054), UniProt Q3K1C8, EC 1.1.1.27
  (S)-lactate + NAD(+) = pyruvate + NADH + H(+) [RHEA:23444]
  Regulation: Allosterically activated by fructose 1,6-bisphosphate (FBP).
  Location: Cytoplasm
  Evidence for the pathway: by sequence model
